Methylphenidate
Mus musculus, Comparative Toxicogenomics Database, MeSH D008774

Methylphenidate results in decreased expression of mRNA:
- Akr1b1, Arap1, Arih2, Armc9, B4galt4, Bcl9, Bdnf, Ccdc166, Ccdc91, Chga, Chid1, Chrna6, Chst8, Cnot6l, Comtd1, Cyp4f13, D2hgdh, Dapk3, Dhx35, Drd2, Entpd5, Epb41l1, Epha10, Exog, Fank1, Galnt10, Gch1, Gdnf, Ghdc, Grik3, Gucy2c, Hbp1, Hspb6, Jak3, Kifc3, Lad1, Lama3, Large1, Lgals3bp, Lhfpl5, Lrrc27, Lyz1, Map1lc3b, Mlc1, Morn2, Mvp, Nacad, Ncor2, Nol3, Peds1, Pisd, Pkn1, Prlr, Ptdss2, Pus7l, Racgap1, Rcc2, Ret, Rgma, Rgs20, Rhbdd2, Sdc3, Siae, Slc10a4, Slc18a2, Slc6a3, Sncg, Snx22, Sorcs3, Stat5a, Suds3, Th, Tmem185b, Cdc50a, Traf5, Tspan17, Twsg1, Ube3d, Ubxn10, Uck2, Wars2, Zfp14 (PMID 22470460)

Methylphenidate results in increased expression of mRNA:
- Agtpbp1, Ap2b1, C2, Cald1, Cbr3, Cdk5r1, Chd2, Clpx, Cnnm1, Cnr1, Dab2, Fcgr2b, Il6, Ip6k1, Lasp1, Malat1, Mapk8, Nabp1, Neto2, Nsun4, Parp3, Pear1, Pnma8b, Prkg2, Prpf39, Ptpn21, Rab38, Rbfox1, Slc2a12, Sncaip, Sox11, Stox2, Tcl1b1, Tnf, Trim25, Ttf1, Vash1 (PMID 22470460)
- Becn1 (PMID 32748667)

Methylphenidate results in increased expression of protein:
- Map1lc3b, Nox4 (PMID 32748667)
- Fos (PMID 12699766)

Methylphenidate results in decreased activity of protein:
- Cat, Gsr (PMID 32748667)

Methylphenidate results in increased phosphorylation of protein:
- Jak1, Stat1 (PMID 32748667)

Methylphenidate results in decreased expression of protein:
- Hmox1 (PMID 32748667)

Interactions in context:
- Methylphenidate results in increased expression of and results in increased activity of CASP3 protein (PMID 32748667)
- Methylphenidate results in increased expression of and results in increased activity of CASP9 protein (PMID 32748667)
- Aripiprazole inhibits the reaction [CES1 protein results in increased hydrolysis of Methylphenidate] (PMID 20097249)
- SLC6A3 protein affects the reaction [Methylphenidate results in increased expression of FOS protein] (PMID 12699766)
- SLC6A3 protein results in increased susceptibility to Methylphenidate (PMID 12699766)

Effects on cell and tissue processes:
- benzoylcarbonyl-aspartyl-glutamyl-valyl-aspartyl-fluoromethyl ketone inhibits the reaction [Methylphenidate results in decreased cellular metabolic process], in Retina, Cell Line, Tumor (PMID 32748667)
- benzyloxycarbonyl-leucyl-glutamyl-histidyl-aspartic acid fluoromethyl ketone inhibits the reaction [Methylphenidate results in decreased cellular metabolic process], in Retina, Cell Line, Tumor (PMID 32748667)
- Methylphenidate results in decreased cellular metabolic process, in Retina, Cell Line, Tumor (PMID 32748667)
- [Methylphenidate results in decreased cellular metabolic process] which results in increased lactate dehydrogenase activity, in Retina, Cell Line, Tumor, Extracellular Fluid (PMID 32748667)
- Methylphenidate results in increased cysteine-type peptidase activity, in Retina, Cell Line, Tumor (PMID 32748667)
- [Methylphenidate results in increased cysteine-type peptidase activity] which results in increased activity of CASP3 protein, in Retina, Cell Line, Tumor (PMID 32748667)
- [Methylphenidate results in increased cysteine-type peptidase activity] which results in increased activity of CASP9 protein, in Retina, Cell Line, Tumor (PMID 32748667)
- Methylphenidate results in increased detection of oxidative stress, in Retina, Cell Line, Tumor (PMID 32748667)
- [Methylphenidate results in increased detection of oxidative stress] which results in decreased abundance of Glutathione, in Retina, Cell Line, Tumor (PMID 32748667)
- [Methylphenidate results in increased detection of oxidative stress] which results in decreased superoxide dismutase activity, in Retina, Cell Line, Tumor (PMID 32748667)
- [Methylphenidate results in increased detection of oxidative stress] which results in increased abundance of Malondialdehyde, in Retina, Cell Line, Tumor (PMID 32748667)
- [Methylphenidate results in increased detection of oxidative stress] which results in increased abundance of Reactive Oxygen Species, in Retina, Cell Line, Tumor (PMID 32748667)
- Methylphenidate inhibits the reaction [Methylphenidate results in increased locomotion involved in locomotory behavior] (PMID 33647392)
- Methylphenidate results in increased locomotion involved in locomotory behavior (PMID 33647392)
- Methylphenidate inhibits the reaction [decamethrin results in increased locomotory behavior] (PMID 25630971)
- Methylphenidate affects regulation of mitochondrial membrane potential, in Retina, Cell Line, Tumor, Mitochondria (PMID 32748667)
- Methylphenidate inhibits the reaction [Chlorodiphenyl (54% Chlorine) affects response to oxidative stress], in Prefrontal Cortex (PMID 24394491)
- [staurosporine aglycone binds to and results in decreased activity of NTRK2 protein] inhibits the reaction [Methylphenidate inhibits the reaction [Chlorodiphenyl (54% Chlorine) affects response to oxidative stress]], in Prefrontal Cortex (PMID 24394491)
